Reaction: D-Galactose (MNXM1364488) = Galactomannan (MNXM17986) + H2O (WATER)
Not balanced or not checked.

The same reaction in each source database:
- BiGG: D-Galactose = H2O H2O + Galactomannan C6H10O5

Names: A galactosidase galactomannan; alpha-galactosidase
EC numbers: 3.2.1.22 (alpha-galactosidase)
Source identifiers: BiGG GALS1
MetaNetX MNXR144922
